# Epithelial basement membrane corneal dystrophy
KEGG disease H01221
Also called: Cogan microcystic epithelial dystrophy; Map-dot-fingerprint dystrophy
Category: Nervous system disease

Epithelial basement membrane corneal dystrophy (EBMD) is a common bilateral epithelial dystrophy. There is usually no hereditary pattern, but some cases presented with an autosomal dominant inheritance. Mutations in the TGFBI/BIGH3 genes, which are known to cause various forms of corneal dystrophies, have been identified. Sheet-like areas of basement membrane originating from the basal epithelial cells of the corneal epithelium and extending superficially into the epithelium are the hallmarks of EBMD. Most patients are asymptomatic before the age of 30 years, but 10% of them may have recurrent idiopathic erosions and a loss of vision due to surface irregularity.

[Genes]
- TGFBI (transforming growth factor beta induced)

[Classification]
- Human diseases in ICD-11 classification > 09 Diseases of the visual system > Disorders of the eyeball anterior segment > Disorders of the cornea > 9A70  Hereditary corneal dystrophies

[Cross-references]
- ICD-11: 9A70.Y
- MeSH: C535477
- OMIM: 121820

[References]
- Boutboul S et al. A subset of patients with epithelial basement membrane corneal dystrophy have mutations in TGFBI/BIGH3. Hum Mutat 27:553-7 (2006) doi:10.1002/humu.20331
